MNXR172486: 3-methyl-2-oxobutanoate hydroxymethyltransferase

Reaction: Tetrahydrofolyl-[Glu](5) + 2-dehydropantoate = 5,10-Methylenetetrahydrofolyl-[Glu](5) + 3-methyl-2-oxobutanoate + H2O
Not balanced or not checked.
Compounds:
- Tetrahydrofolyl-[Glu](5) (MNXM1099943; sabiorkM:30510)
- 2-dehydropantoate (MNXM959; chebi:11561), C6H9O4, charge -1, SMILES CC(C)(CO)C(=O)C(=O)[O-]
- 5,10-Methylenetetrahydrofolyl-[Glu](5) (MNXM1099944; sabiorkM:30511)
- 3-methyl-2-oxobutanoate (MNXM732866; chebi:11851), C5H7O3, charge -1, SMILES CC(C)C(=O)C(=O)[O-]
- H2O (WATER; mnx:WATER), H2O, charge 0, SMILES [H]O[H]
EC numbers: 2.1.2.11 (3-methyl-2-oxobutanoate hydroxymethyltransferase)

The same reaction in each source database:
- SABIO-RK 14650: 2-Dehydropantoate + Tetrahydrofolyl-[Glu](5) = H2O + alpha-Ketovaline + 5,10-Methylenetetrahydrofolyl-[Glu](5)
